Mitogen-activated protein kinase 13 (gene MAPK13, UniProt O15264, HMDBP01327, locus 6p21.31); also called MAP kinase 13, MAP kinase p38 delta, MAPK 13, Mitogen-activated protein kinase p38 delta, Stress-activated protein kinase 4

Organism: Homo sapiens
EC: 2.7.11.24
General function: Involved in MAP kinase activity
Specific function: Responds to activation by environmental stress and pro- inflammatory cytokines by phosphorylating downstream targets. Plays a role in the regulation of protein translation by phosphorylating and inactivating EEF2K
Domains: Pkinase (PF00069)

Associated metabolites:
Magnesium; Adenosine triphosphate; ADP

Gene Ontology:
Function: protein serine/threonine kinase activity; protein kinase activity; receptor signaling protein serine/threonine kinase activity; map kinase activity; adenyl nucleotide binding; transferase activity; transferase activity, transferring phosphorus-containing groups; kinase activity; nucleoside binding; catalytic activity; binding; purine nucleoside binding; adenyl ribonucleotide binding; atp binding
Process: metabolic process; protein amino acid phosphorylation; phosphorylation; phosphate metabolic process; phosphorus metabolic process; cellular metabolic process

References:
PMID 14574404, PMID 15489334, PMID 19369195, PMID 18088087, PMID 18083107, PMID 17344846, PMID 9218798, PMID 9374491, PMID 9295308, PMID 9207191, PMID 10066767, PMID 10727080, PMID 10201954, PMID 11500363